Relations of Homo sapiens RPL7AP37 in Comparative Toxicogenomics Database, through Pathway Commons

RPL7AP37 is affected by niclosamide [PMID 36318118].